EC 2.1.2.11: 3-methyl-2-oxobutanoate hydroxymethyltransferase (BRENDA) (part 1 of 2)
Reaction: 5,10-methylenetetrahydrofolate + 3-methyl-2-oxobutanoate + H2O = tetrahydrofolate + 2-dehydropantoate
Class: Transferases > Transferring one-carbon groups > Hydroxymethyl-, formyl- and related transferases
Synonyms: 5,10-methylene tetrahydrofolate:alpha-ketoisovalerate hydroxymethyltransferase, alpha-ketoisovalerate hydroxymethyltransferase, dehydropantoate hydroxymethyltransferase, hydroxymethyltransferase, ketopantoate, ketopantoate hydroxymethyl transferase, ketopantoate hydroxymethyltransferase, KHMT, KPHMT, MOHMT, oxopantoate hydroxymethyltransferase, PanB
BRENDA pathways: pantothenate biosynthesis
KEGG pathways: Biosynthesis of secondary metabolites; Pantothenate and CoA biosynthesis
MetaCyc pathways: formaldehyde assimilation I (serine pathway); formaldehyde oxidation VII (THF pathway); phosphopantothenate biosynthesis I; phosphopantothenate biosynthesis III (archaea)

Protein in Escherichia coli: strains W and B [Teller 1976]; studied in [Powers 1976, Powers 1979, Wightman 1979, Jones 1993, von Delft 2003, Thiaville 2016]; strain ATCC 23783 [Aberhart 1979, Aberhart 1984]; panB (P31057) [Schmitzberger 2003]
Reaction and mechanism in Escherichia coli: 5,10-methylenetetrahydrofolate + 3-methyl-2-oxobutanoate + H2O = tetrahydrofolate + 2-dehydropantoate (class II aldolase) [Powers 1976, Powers 1979, Wightman 1979, Aberhart 1984]; 5,10-methylenetetrahydrofolate + 3-methyl-2-oxobutanoate + H2O = tetrahydrofolate + 2-dehydropantoate (stereochemistry) [Wightman 1979, Aberhart 1979, Aberhart 1984]
Natural substrates and products in Escherichia coli: 5,10-methylenetetrahydrofolate + 3-methyl-2-oxobutanoate -> tetrahydrofolate + 2-dehydropantoate (first committed step in pantothenate biosynthesis; product: enzyme is responsible for catalysis of ketopantoate formation in vivo) [Teller 1976]; 5,10-methylenetetrahydrofolate + 3-methyl-2-oxobutanoate -> tetrahydrofolate + 2-dehydropantoate (first committed step in pantothenate biosynthesis) [Powers 1976, Powers 1979, Aberhart 1984, Jones 1993]; 5,10-methylenetetrahydrofolate + 3-methyl-2-oxobutanoate -> tetrahydrofolate + 2-dehydropantoate (catalytic activity is regulated by the products of the reaction path of which it is one component) [Powers 1976]; 5,10-methylenetetrahydrofolate + 3-methyl-2-oxobutanoate -> tetrahydrofolate + 2-dehydropantoate (biosynthesis of coenzyme A) [Wightman 1979, Aberhart 1984]; 5,10-methylenetetrahydrofolate + 3-methyl-2-oxobutanoate -> tetrahydrofolate + 2-dehydropantoate (first step in pantoate biosynthesis) [Aberhart 1979]; 5,10-methylenetetrahydrofolate + 3-methyl-2-oxobutanoate + H2O -> tetrahydrofolate + 2-dehydropantoate [Thiaville 2016]
Substrates and products in Escherichia coli: 5,10-methylenetetrahydrofolate + 3-methyl-2-oxobutanoate <=> tetrahydrofolate + 2-dehydropantoate (product: formation of ketopantoate, syn. 2-keto-3,3-dimethyl-4-hydroxybutyrate, tetrahydrofolate-dependent enzyme) [Teller 1976]; 5,10-methylenetetrahydrofolate + 2-oxobutyrate -> ? (also a good substrate) [Powers 1976]; 5,10-methylenetetrahydrofolate + 2-oxopentanoate -> ? [Powers 1976, Powers 1979]; 5,10-methylenetetrahydrofolate + 3-methyl-2-oxobutanoate <=> tetrahydrofolate + 2-dehydropantoate (specificity for alpha-ketoisovalerate is less rigid than for tetrahydrofolate; product: synthesis of ketopantoate, the following components can replace tetrahydrofolate: tetrahydropteroylmono-, di-, tri-, tetra-, penta-, hexa-, and heptaglutamate, absolute requirement for tetrahydrofolate, only the L-isomer is active) [Powers 1976]; 5,10-methylenetetrahydrofolate + 3-methyl-2-oxopentanoate -> ? [Powers 1976, Powers 1979]; formaldehyde + tetrahydrofolate -> methylentetrahydrofolate [Powers 1976, Powers 1979]; no substrates: pyruvate, isovalerate, D- and L-valine, 3-methyl-2-butanone [Powers 1976]; tetrahydropteroyldiglutamate + 2-dehydropantoate <=> 5,10-methylenetetrahydropteroyldiglutamate + 3-methyl-2-oxobutanoate + H2O [Powers 1976]; tetrahydropteroylheptaglutamate + 2-dehydropantoate <=> 5,10-methylenetetrahydropteroylheptaglutamate + 3-methyl-2-oxobutanoate + H2O [Powers 1976]; tetrahydropteroylhexaglutamate + 2-dehydropantoate <=> 5,10-methylenetetrahydropteroylhexaglutamate + 3-methyl-2-oxobutanoate + H2O [Powers 1976]; tetrahydropteroylpentaglutamate + 2-dehydropantoate <=> 5,10-methylenetetrahydropteroylpentaglutamate + 3-methyl-2-oxobutanoate + H2O [Powers 1976]; tetrahydropteroyltetraglutamate + 2-dehydropantoate <=> 5,10-methylenetetrahydropteroyltetraglutamate + 3-methyl-2-oxobutanoate + H2O [Powers 1976]; tetrahydropteroyltriglutamate + 2-dehydropantoate <=> 5,10-methylenetetrahydropteroyltriglutamate + 3-methyl-2-oxobutanoate + H2O [Powers 1976]; 5,10-methylenetetrahydrofolate + 2-oxobutyrate -> ? [Powers 1979]; 5,10-methylenetetrahydrofolate + 3-methyl-2-oxobutanoate <=> tetrahydrofolate + 2-dehydropantoate (product: synthesis of ketopantoate, the following components can replace tetrahydrofolate: tetrahydropteroylmono-, di-, tri-, tetra-, penta-, hexa-, and heptaglutamate, absolute requirement for tetrahydrofolate, only the L-isomer is active) [Powers 1979]; 5,10-methylenetetrahydrofolate + 3-methyl-2-oxobutanoate -> tetrahydrofolate + 2-dehydropantoate (forms 2-oxopantoate, syn. 3-hydroxymethyl-3-methyl-2-oxobutanoic acid, from 2-oxoisovalerate with retention of configuration at C-3) [Wightman 1979]
Substrates and products in Escherichia coli: 5,10-methylenetetrahydrofolate + 3-methyl-2-oxobutanoate -> tetrahydrofolate + 2-dehydropantoate (inversion of the configuration at C-3 of 2-ketoisovalerate) [Aberhart 1979]; 5,10-methylenetetrahydrofolate + 3-methyl-2-oxobutanoate <=> tetrahydrofolate + 2-dehydropantoate (condensation of alpha-ketoisovalerate with the C-1 donor takes place stereospecifically at C-3 and proceeds in a retention mode at C-3, 5,10-methylenetetrahydrofolate-dependent enzyme) [Aberhart 1984]; 5,10-methylenetetrahydrofolate + 3-methyl-2-oxobutanoate <=> tetrahydrofolate + 2-dehydropantoate [Jones 1993]
Cofactors in Escherichia coli: 5,10-methylenetetrahydrofolate [Teller 1976, Powers 1976, Powers 1979, Wightman 1979, Aberhart 1979, Jones 1993]; tetrahydrofolate (tetrahydrofolate-dependent reaction) [Teller 1976]; tetrahydrofolate (absolute requirement for tetrahydrofolate) [Powers 1976]; tetrahydrofolate (requires tetrahydrofolate) [Powers 1979]; tetrahydrofolate [Wightman 1979, Aberhart 1979, Aberhart 1984, Jones 1993]; 5,10-methylenetetrahydrofolate (5,10-methylenetetrahydrofolate-dependent enzyme) [Aberhart 1984]; no requirement of pyridoxal 5-phosphate as cofactor [Aberhart 1984]; 5,10-methenyltetrahydrofolate (dependent on) [Thiaville 2016]
Metals and ions in Escherichia coli: Co2+ (activates, Mg2+ is most active followed by Mn2+, Ni2+, Co2+ and Zn2+) [Powers 1976]; Mg2+ (activates and is required for activity, 0.1 mM Mg2+ is most active, Mn2+, Ni2+, Co2+ and Zn2+ are progressively less active, restores activity after dialysis) [Powers 1976]; Mn2+ (activates, Mg2+ is most active followed by Mn2+, Ni2+, Co2+ and Zn2+) [Powers 1976]; not activated by Cu2+ and Fe2+ [Powers 1976]; Ni2+ (activates, Mg2+ is most active followed by Mn2+, Ni2+, Co2+ and Zn2+) [Powers 1976]; Zn2+ (activates, Mg2+ is most active followed by Mn2+, Ni2+, Co2+ and Zn2+) [Powers 1976]; Co2+ (requires Mg2+, Mn2+, Co2+ and Zn2+ are progressively less active) [Powers 1979]; Mg2+ (requires Mg2+, Mn2+, Co2+ and Zn2+ are progressively less active) [Powers 1979]; Mn2+ (requires Mg2+, Mn2+, Co2+ and Zn2+ are progressively less active) [Powers 1979]; Zn2+ (requires Mg2+, Mn2+, Co2+ and Zn2+ are progressively less active) [Powers 1979]
Inhibitors (-) in Escherichia coli: 3-Methyl-2-butanone (5 mM, 27% inhibition) [Powers 1976]; coenzyme A (above 1 mM) [Powers 1976, Powers 1979]; D-valine (5 mM, 16% inhibition) [Powers 1976]; formaldehyde (0.8 mM, partial inhibition) [Powers 1976]; Isovalerate (5 mM, 39% inhibition) [Powers 1976]; L-valine (5 mM, 23% inhibition) [Powers 1976]; not inactivated by borohydride reduction in the presence of excess substrates [Powers 1976]; Pantoate (0.05 mM or above) [Powers 1976, Powers 1979]; pantothenate (0.5 mM or above) [Powers 1976, Powers 1979]; pyruvate (5 mM, 38% inhibition) [Powers 1976]; tetrahydrofolate (0.38 mM, partial inhibition) [Powers 1976]; formaldehyde (0.8 mM, partial inhibition; forward reaction) [Powers 1979]; tetrahydrofolate (0.38 mM, partial inhibition; forward reaction) [Powers 1979]
KM in Escherichia coli: low Km-values for its substrates [Teller 1976]; 0.1 mM for Tetrahydropteroylpentaglutamate [Powers 1976]; 0.1 mM for tetrahydropteroyltetraglutamate [Powers 1976]; 0.16 mM for ketopantoate [Powers 1976]; 0.17 mM for tetrahydropteroylhexaglutamate [Powers 1976]; 0.18 mM for tetrahydropteroyltriglutamate [Powers 1976]; 0.18 mM for tetrahydrofolate (forward and reverse reaction, methylenetetrahydrofolate: formaldehyde + tetrahydrofolate) [Powers 1976]; 0.25 mM for tetrahydropteroyldiglutamate [Powers 1976]; 0.29 mM for tetrahydropteroylheptaglutamate [Powers 1976]; 0.33 mM for tetrahydropteroylmonoglutamate [Powers 1976]; 1.1 mM for 3-methyl-2-oxobutanoate [Powers 1976, Powers 1979]; 2.9 mM for 2-oxobutyrate [Powers 1976]; 5.9 mM for 3-methyl-2-oxopentanoate [Powers 1976]; 5.9 mM for formaldehyde (methylenetetrahydrofolate: formaldehyde + tetrahydrofolate) [Powers 1976]; 25 mM for 2-oxopentanoate [Powers 1976]; 0.18 mM for tetrahydrofolate [Powers 1979]; 5.9 mM for formaldehyde [Powers 1979]; 0.15 mM for ketopantoate [Jones 1993]
Specific activity in Escherichia coli: 7.3 µmol/min/mg [Teller 1976, Powers 1979]; 0.007 µmol/min/mg (strain K12) [Jones 1993]; 0.162 µmol/min/mg (strain Hfr3000 YA139/pCEJ02) [Jones 1993]; 0.348 µmol/min/mg (strain Hfr3000 YA139/pCEJ01) [Jones 1993]; 0.666 µmol/min/mg (strain Hfr3000 YA139/pSAL38) [Jones 1993]; 3890 µmol/min/mg (purified recombinant enzyme from strain Hfr3000 YA139/pCEJ01) [Jones 1993]
Function in Escherichia coli: metabolism (enzyme overexpression leads to accumulation of the likely folate cleavage product 6-hydroxymethylpterin and other pterins in cells and medium, and to a 46% increase in total folate content) [Thiaville 2016]
Post-translational modification in Escherichia coli: no modification [Jones 1993]
Variants in Escherichia coli: panB mutant Hfr3000 YA139 completely lacks KPHMT [Jones 1993]
Subunits in Escherichia coli: decamer (10 * 27000, SDS-PAGE, 10 * 25700, amino acid analysis) [Powers 1976, Powers 1979]; hexamer (6 * 28179, calculated from the amino acid sequence and electrospray mass spectrometry, 6 * 29000, recombinant enzyme expressed in Escherichia coli Hfr3000 YA139/pCEJ01, SDS-PAGE) [Jones 1993]
Molecular weight in Escherichia coli: 25700 Da (10 * 27000, SDS-PAGE, 10 * 25700, amino acid analysis) [Powers 1976, Powers 1979]; 27000 Da (10 * 27000, SDS-PAGE, 10 * 25700, amino acid analysis) [Powers 1976, Powers 1979]; 255000 Da (sedimentation equilibrium) [Powers 1976, Powers 1979]; 285000 Da (gel filtration) [Powers 1976]; 28179 Da (6 * 28179, calculated from the amino acid sequence and electrospray mass spectrometry, 6 * 29000, recombinant enzyme expressed in Escherichia coli Hfr3000 YA139/pCEJ01, SDS-PAGE) [Jones 1993]; 29000 Da (6 * 28179, calculated from the amino acid sequence and electrospray mass spectrometry, 6 * 29000, recombinant enzyme expressed in Escherichia coli Hfr3000 YA139/pCEJ01, SDS-PAGE) [Jones 1993]; 174000 Da (recombinant enzyme, gel filtration) [Jones 1993]
pH optimum in Escherichia coli: 8 (at or below) [Teller 1976]; pI: 4.4 [Powers 1976, Powers 1979]; 7-7.6 [Powers 1976, Powers 1979]
pH range in Escherichia coli: 10 (no ketopantoate formation above pH 10) [Teller 1976]; 5-9 (about 50% of activity maximum at pH 6 and 9, inactive below pH 5) [Powers 1976]; stable and active over a broad pH-range [Powers 1979]
Temperature optimum in Escherichia coli: 37 °C (assay at) [Teller 1976, Powers 1979]; 70-80 °C (reverse reaction, activity decreases rapidly above 80°C) [Powers 1976]
pH stability in Escherichia coli: 4.5 (rapid inactivation below) [Powers 1976]; 5-10 (stable) [Powers 1976]; stable and active over a broad pH-range [Powers 1979]
Thermal stability in Escherichia coli: 55 °C (treatment at 55°C largely destroys enzyme in crude extract, partially purified enzyme is more heat-stabile) [Teller 1976]; 80 °C (rapid denaturation above) [Powers 1976]
Stability in Escherichia coli: ammonium sulfate fractionation inactivates, resistant to urea denaturation [Teller 1976]; not inactivated by borohydride reduction in the presence of excess substrates [Powers 1979]
Storage in Escherichia coli: 4°C, 100 mM potassium phosphate, pH 6.8, 1 mM EDTA, 0.5 mM dithiothreitol, 6 months, almost no loss of activity [Powers 1979]
Crystal structure in Escherichia coli: comparative analysis of the Escherichia coli ketopantoate hydroxymethyltransferase crystal structure confirms that it is a member of the (betaalpha)8 phosphoenolpyruvate/pyruvate superfamily [Schmitzberger 2003]; hanging drop vapor diffusion, crystal structure at 1.9 A resolution in complex with its product ketopantoate, the enzyme adopts the (betaalpha)8 barrel fold and the active site contains a ketopantoate bidentately coordiated to Mg2+ [von Delft 2003]
Cloning in Escherichia coli: panB gene encoding enzyme is cloned, sequenced and 50fold overexpressed in Escherichia coli panB mutant Hfr3000 YA139 containing plasmid pCEJ01, gene is 792 bp long and encodes a protein of 264 amino acids, gene is likely to be cotranscribed with at least one other gene, panB, panC and panD genes are closely clustered at 3.1 min of the Escherichia coli K12 genetic map [Jones 1993]; expressed in Escherichia coli strain BW25113 or MG1655 [Thiaville 2016]
Purification in Escherichia coli: strain K12, 2450fold purification [Teller 1976, Powers 1979]; 19.3fold purification of recombinant enzyme 50fold overexpressed in E. coli panB mutant Hfr3000 YA139/pCEJ01 [Jones 1993]
Names used in Escherichia coli: ketopantoate hydroxymethyltransferase [Schmitzberger 2003, Thiaville 2016]; KPHMT [Schmitzberger 2003, von Delft 2003]; ketopantoate hydroxymethyl transferase [von Delft 2003]; PanB [Thiaville 2016]

Protein in Mycobacterium tuberculosis: studied in [Kim 2001, Sugantino 2003]; enzyme is degraded by the proteasome. Maintenance of the physiological levels of 3-methyl-2-oxobutanoate hydroxymethyltransferase and of malonyl-CoA acyl carrier protein transacylase requires Mycobacterium proteasomal ATPase and proteasome accessory factor in addition to proteasome protease activity [Pearce 2006]
Reaction and mechanism in Mycobacterium tuberculosis: 5,10-methylenetetrahydrofolate + 3-methyl-2-oxobutanoate + H2O = tetrahydrofolate + 2-dehydropantoate (stereochemistry) [Sugantino 2003]; 5,10-methylenetetrahydrofolate + 3-methyl-2-oxobutanoate + H2O = tetrahydrofolate + 2-dehydropantoate (sequential kinetic mechanism, chemical mechanism) [Sugantino 2003]
Natural substrates and products in Mycobacterium tuberculosis: 5,10-methylenetetrahydrofolate + 3-methyl-2-oxobutanoate -> tetrahydrofolate + 2-dehydropantoate (first committed step in pantothenate biosynthesis) [Kim 2001, Sugantino 2003]; 5,10-methylenetetrahydrofolate + 3-methyl-2-oxobutanoate -> tetrahydrofolate + 2-dehydropantoate (enzyme may be the rate-limiting reaction in pantothenate biosynthesis) [Sugantino 2003]
Substrates and products in Mycobacterium tuberculosis: 5,10-methylenetetrahydrofolate + 3-methyl-2-oxobutanoate -> tetrahydrofolate + 2-dehydropantoate [Kim 2001, Sugantino 2003]; 5,10-methylenetetrahydrofolate + 2-oxo-4-methylthiobutyrate -> tetrahydrofolate + ? (about 50% of the activity with 3-methyl-2-oxobutanoate) [Sugantino 2003]; 5,10-methylenetetrahydrofolate + 2-oxobutyrate -> tetrahydrofolate + ? (about 50% of the activity with 3-methyl-2-oxobutanoate) [Sugantino 2003]; 5,10-methylenetetrahydrofolate + 2-oxopentanoate -> tetrahydrofolate + ? (about 30% of the activity with 3-methyl-2-oxobutanoate) [Sugantino 2003]; 5,10-methylenetetrahydrofolate + 3-methyl-2-oxopentanoate -> tetrahydrofolate + ? (about 65% of the activity with 3-methyl-2-oxobutanoate) [Sugantino 2003]; 5,10-methylenetetrahydrofolate + pyruvate -> tetrahydrofolate + ? (about 20% of the activity with 3-methyl-2-oxobutanoate) [Sugantino 2003]; formaldehyde + 3-methyl-2-oxobutanoate -> 2-dehydropantoate (enzyme catalyzes methylenetetrahydrofolate-independent hydroxymethyltransferase reaction between free formaldehyde and alpha-ketoisovalerate, formaldehyde is unlikely to be the natural substrate) [Sugantino 2003]; enzyme catalyzes deuterium exchange in the methylenetetrahydrofolate-independent enolization of alpha-ketoisovalerate or other alpha-keto acids with decreasing efficiency: alpha-ketoisovalerate, alpha-ketobutyrate, alpha-ketovalerate, pyruvate, alpha-ketomethylthiobutyrate, alpha-ketoisocaproate, stereochemistry, first step in the reaction leading to ketopantoate is the enolization of alpha-ketoisovalerate to form the stabilized carbanion [Sugantino 2003]
Cofactors in Mycobacterium tuberculosis: 5,10-methylenetetrahydrofolate [Kim 2001]; tetrahydrofolate [Kim 2001, Sugantino 2003]; 5,10-methylenetetrahydrofolate (5,10-methylenetetrahydrofolate as cofactor) [Sugantino 2003]
Metals and ions in Mycobacterium tuberculosis: Ca2+ (substrate enolization is divalent metal-dependent with a preference for metal ions in decreasing order: Mg2+, Zn2+, Co2+, Ni2+, Ca2+) [Sugantino 2003]; Ca2+ (Km: 0.27 mM, the reaction is divalent metal-dependent with descending order of preference: Mg2+, Zn2+, Co2+, Ni2+, Ca2+) [Sugantino 2003]; Co2+ (substrate enolization is divalent metal-dependent with a preference for metal ions in decreasing order: Mg2+, Zn2+, Co2+, Ni2+, Ca2+) [Sugantino 2003]; Co2+ (Km: 0.33 mM, the reaction is divalent metal-dependent with descending order of preference: Mg2+, Zn2+, Co2+, Ni2+, Ca2+) [Sugantino 2003]; Mg2+ (substrate enolization is divalent metal-dependent with a preference for metal ions in decreasing order: Mg2+, Zn2+, Co2+, Ni2+, Ca2+) [Sugantino 2003]; Mg2+ (Km: 0.61 mM, the reaction is divalent metal-dependent with descending order of preference: Mg2+, Zn2+, Co2+, Ni2+, Ca2+) [Sugantino 2003]; metalloenzyme, inactive in absence of divalent metals, enzyme binds metal ions that assist in the polarization of the carbonyl group and stabilize the enolate anion [Sugantino 2003]; Ni2+ (substrate enolization is divalent metal-dependent with a preference for metal ions in decreasing order: Mg2+, Zn2+, Co2+, Ni2+, Ca2+) [Sugantino 2003]; Ni2+ (Km: 0.45 mM, the reaction is divalent metal-dependent with descending order of preference: Mg2+, Zn2+, Co2+, Ni2+, Ca2+) [Sugantino 2003]; Zn2+ (substrate enolization is divalent metal-dependent with a preference for metal ions in decreasing order: Mg2+, Zn2+, Co2+, Ni2+, Ca2+) [Sugantino 2003]; Zn2+ (Km: 0.08 mM, the reaction is divalent metal-dependent with descending order of preference: Mg2+, Zn2+, Co2+, Ni2+, Ca2+) [Sugantino 2003]
Inhibitors (-) in Mycobacterium tuberculosis: not inhibited by methylenetetrahydrofolate, i.e. equimolar formaldehyde and tetrahydrofolate, at concentrations up to 2 mM [Sugantino 2003]
KM in Mycobacterium tuberculosis: 0.24 mM for 3-methyl-2-oxobutanoate [Sugantino 2003]; 0.82 mM for 5,10-methylenetetrahydrofolate [Sugantino 2003]
kcat in Mycobacterium tuberculosis: 0.78 s-1 for 5,10-methylenetetrahydrofolate [Sugantino 2003]; 0.78 s-1 for 3-methyl-2-oxobutanoate [Sugantino 2003]; 0.783 s-1 for 3-methyl-2-oxobutanoate [Sugantino 2003]
Localisation in Mycobacterium tuberculosis: soluble [Kim 2001, Sugantino 2003]
Subunits in Mycobacterium tuberculosis: tetramer (recombinant enzyme expressed in Escherichia coli BL21 (DE3): 4 * 29000, SDS-PAGE, 4 * 29202, electrospray ionization/mass spectrometry, 4 * 29366, calculated from the amino acid sequence) [Sugantino 2003]; enzyme is degraded by the proteasome. Maintenance of the physiological levels of 3-methyl-2-oxobutanoate hydroxymethyltransferase and of malonyl-CoA acyl carrier protein transacylase requires Mycobacterium proteasomal ATPase and proteasome accessory factor in addition to proteasome protease activity [Pearce 2006]
Molecular weight in Mycobacterium tuberculosis: 29000 Da (recombinant enzyme expressed in Escherichia coli BL21 (DE3): 4 * 29000, SDS-PAGE, 4 * 29202, electrospray ionization/mass spectrometry, 4 * 29366, calculated from the amino acid sequence) [Sugantino 2003]; 29202 Da (recombinant enzyme expressed in Escherichia coli BL21 (DE3): 4 * 29000, SDS-PAGE, 4 * 29202, electrospray ionization/mass spectrometry, 4 * 29366, calculated from the amino acid sequence) [Sugantino 2003]; 29366 Da (recombinant enzyme expressed in Escherichia coli BL21 (DE3): 4 * 29000, SDS-PAGE, 4 * 29202, electrospray ionization/mass spectrometry, 4 * 29366, calculated from the amino acid sequence) [Sugantino 2003]; 120000 Da (gel filtration) [Sugantino 2003]
pH optimum in Mycobacterium tuberculosis: 7-7.5 [Sugantino 2003]; 7-7.5 (rate of substrate enolization is pH-dependent with optimal activity in the range of) [Sugantino 2003]
Temperature optimum in Mycobacterium tuberculosis: 37 °C (assay at) [Kim 2001, Sugantino 2003]
pH stability in Mycobacterium tuberculosis: 5.5 (loss of proper protein folding at pH values lower than 5.5) [Sugantino 2003]
Cloning in Mycobacterium tuberculosis: PCR amplification of panB gene, which is identical to that of Mycobacterium bovis BCG [Kim 2001]; panB gene encoding enzyme is cloned and overexpressed in Escherichia coli BL21 (DE3) [Sugantino 2003]
Purification in Mycobacterium tuberculosis: purification of recombinant enzyme expressed in Escherichia coli BL21 (DE3) [Sugantino 2003]
Application in Mycobacterium tuberculosis: pharmacology (enzyme might be an attractive target for inhibitor design) [Sugantino 2003]
Names used in Mycobacterium tuberculosis: ketopantoate hydroxymethyltransferase [Sugantino 2003]; PanB [Sugantino 2003]

Protein in Aspergillus nidulans: panB (Q9Y7B6) (wild-type strains biA1 and yA2, strain G1765) [Kurtov 1999]
Natural substrates and products in Aspergillus nidulans: 5,10-methylenetetrahydrofolate + 3-methyl-2-oxobutanoate -> tetrahydrofolate + 2-dehydropantoate (essential for the biosynthesis of coenzyme A) [Kurtov 1999]
Substrates and products in Aspergillus nidulans: 5,10-methylenetetrahydrofolate + 3-methyl-2-oxobutanoate -> tetrahydrofolate + 2-dehydropantoate [Kurtov 1999]
Cofactors in Aspergillus nidulans: 5,10-methylenetetrahydrofolate [Kurtov 1999]; tetrahydrofolate [Kurtov 1999]
Specific activity in Aspergillus nidulans: 0.01-0.027 µmol/min/mg (recombinant enzyme expressed in Escherichia coli) [Kurtov 1999]
Variants in Aspergillus nidulans: panB100 mutant has a deletion of G-268 [Kurtov 1999]
Subunits in Aspergillus nidulans: octamer (8 * 37700, calculated from the amino acid sequence, 8 * 40000, recombinant enzyme expressed in Escherichia coli, SDS-PAGE) [Kurtov 1999]
Molecular weight in Aspergillus nidulans: 37700 Da (8 * 37700, calculated from the amino acid sequence, 8 * 40000, recombinant enzyme expressed in Escherichia coli, SDS-PAGE) [Kurtov 1999]; 40000 Da (8 * 37700, calculated from the amino acid sequence, 8 * 40000, recombinant enzyme expressed in Escherichia coli, SDS-PAGE) [Kurtov 1999]; 340000 Da (recombinant enzyme expressed in Escherichia coli, gel filtration) [Kurtov 1999]
Temperature optimum in Aspergillus nidulans: 37 °C (assay at) [Kurtov 1999]
Cloning in Aspergillus nidulans: panB gene encoding enzyme is cloned, sequenced and expressed in Escherichia coli as an active octameric enzyme, ORF encodes a protein of 349 amino acids, panB gene is closely linked to nimO gene on Aspergillus nidulans linkage group VII [Kurtov 1999]
Purification in Aspergillus nidulans: affinity purification of recombinant PanB [Kurtov 1999]
Application in Aspergillus nidulans: pharmacology (enzyme could serve as target for anti-fungal drugs, since it is not present in mammals) [Kurtov 1999]

Protein in Mycobacterium tuberculosis variant bovis: BCG, strain 1173-P2, live vaccine against tuberculosis, used for superficial bladder cancer immunotherapy [Kim 2001]
Natural substrates and products in Mycobacterium tuberculosis variant bovis: 5,10-methylenetetrahydrofolate + 3-methyl-2-oxobutanoate -> tetrahydrofolate + 2-dehydropantoate (first committed step in pantothenate biosynthesis) [Kim 2001]
Substrates and products in Mycobacterium tuberculosis variant bovis: 5,10-methylenetetrahydrofolate + 3-methyl-2-oxobutanoate -> tetrahydrofolate + 2-dehydropantoate [Kim 2001]
Cofactors in Mycobacterium tuberculosis variant bovis: 5,10-methylenetetrahydrofolate [Kim 2001]; tetrahydrofolate [Kim 2001]
Specific activity in Mycobacterium tuberculosis variant bovis: 0.019 µmol/min/mg (recombinant enzyme) [Kim 2001]
Localisation in Mycobacterium tuberculosis variant bovis: soluble (most of recombinant enzyme is found in a soluble fraction) [Kim 2001]
Subunits in Mycobacterium tuberculosis variant bovis: x * 29337, calculated from the amino acid sequence, x * 35000, recombinant enzyme expressed in Escherichia coli BL21, SDS-PAGE [Kim 2001]
Molecular weight in Mycobacterium tuberculosis variant bovis: 29337 Da (x * 29337, calculated from the amino acid sequence, x * 35000, recombinant enzyme expressed in Escherichia coli BL21, SDS-PAGE) [Kim 2001]; 35000 Da (x * 29337, calculated from the amino acid sequence, x * 35000, recombinant enzyme expressed in Escherichia coli BL21, SDS-PAGE) [Kim 2001]
Temperature optimum in Mycobacterium tuberculosis variant bovis: 37 °C (assay at) [Kim 2001]
Cloning in Mycobacterium tuberculosis variant bovis: panB gene encoding enzyme is cloned, sequenced and overexpressed in Escherichia coli BL21, ORF of 846 bp encodes a protein of 281 amino acids, N-terminal 37 amino acids are essential for enzyme function [Kim 2001]
Purification in Mycobacterium tuberculosis variant bovis: purification of recombinant enzyme overexpressed in Escherichia coli BL21 [Kim 2001]

Protein in Bacillus subtilis: strains 168, BD170, UR1, UR4 [Baigori 1991]
Natural substrates and products in Bacillus subtilis: 5,10-methylenetetrahydrofolate + 3-methyl-2-oxobutanoate -> tetrahydrofolate + 2-dehydropantoate (biosynthesis of pantothenate) [Baigori 1991]
Substrates and products in Bacillus subtilis: 5,10-methylenetetrahydrofolate + 3-methyl-2-oxobutanoate -> tetrahydrofolate + 2-dehydropantoate [Baigori 1991]
Cofactors in Bacillus subtilis: 5,10-methylenetetrahydrofolate [Baigori 1991]; tetrahydrofolate [Baigori 1991]
Specific activity in Bacillus subtilis: 0.0025 µmol/min/mg (strain BD170) [Baigori 1991]; 0.00254 µmol/min/mg (strain UR1) [Baigori 1991]; 0.00258 µmol/min/mg (strain UR4) [Baigori 1991]; 0.00262 µmol/min/mg (strain 168) [Baigori 1991]
Variants in Bacillus subtilis: panB mutant strain UR2 is severely deficient in enzyme, a single mutation is responsible for the lack of transferase [Baigori 1991]
Cloning in Bacillus subtilis: panB gene coding for enzyme is located together with panE in the intervall purE-tre of the chromosome [Baigori 1991]

Protein in Rhizobium etli: genomic gene panB, and a second putative MOHMT enzyme, RHE_PE00443, similar to the product of panB, is encoded on plasmid p42e [Villasenor 2011]
Function in Rhizobium etli: evolution (phylogenetic analysis of rhizobial panCB genes indicates a common origin of chromosomal and plasmid-borne sequences. Gene pan B in Rhizobiales with multipartite genomes, overview) [Villasenor 2011]; metabolism (the enzyme is the first enzyme of the pantothenate biosynthesis pathway, responsible for the formation of 2-oxopantoate by the transfer of a methyl group from 5,10-methylentetrahydrofolate to 2-oxoisovalerate) [Villasenor 2011]; the putative MOHMT encoded by RHE_PE00443 is not functional under the conditions studied and provides evidence of functional cooperation between p42f and chromosomally encoded proteins for pantothenate biosynthesis [Villasenor 2011]
Variants in Rhizobium etli: construction of several plasmid-encoded panB mutants, effects on pantothenate biosynthesis, growth inhibition of pan B mutants, overview [Villasenor 2011]
Cloning in Rhizobium etli: gene panB, phylogenetic analysis, genes panBC in Rhizobiales with multipartite genomes, overview [Villasenor 2011]
Names used in Rhizobium etli: ketopantoate hydroxymethyltransferase [Villasenor 2011]; KPHMT [Villasenor 2011]; MOHMT [Villasenor 2011]

References:
[Teller 1976] Teller, J.H.; Powers, S.G.; Snell, E.E. Ketopantoate hydroxymethyltransferase. I. Purification and role in pantothenate biosynthesis (1976), J. Biol. Chem., 251, 3780-3785.
[Powers 1976] Powers, S.G.; Snell, E.E. Ketopantoate hydroxymethyltransferase. II. Physical, catalytic, and regulatory properties (1976), J. Biol. Chem., 251, 3786-3793.
[Powers 1979] Powers, S.G.; Snell, E.E. Purification and properties of ketopantoate hydroxymethyltransferase (1979), Methods Enzymol., 62, 204-209.
[Wightman 1979] Wightman, R.H. Stereochemistry of 2-oxopantoate formation by oxopantoate hydroxymethyltransferase (1979), J. Chem. Soc. Chem. Commun., 1979, 818-819.
[Aberhart 1979] Aberhart, D.J. Stereochemistry of pantoate biosynthesis from 2-ketoisovalerate (1979), J. Am. Chem. Soc., 101, 1354-1355.
[Aberhart 1984] Aberhart, D.J.; Russell, D.J. Steric course of ketopantoate hydroxymethyltransferase in E. coli (1984), J. Am. Chem. Soc., 106, 4902-4906.
[Baigori 1991] Baigori, M.; Grau, R.; Morbidoni, H.R.; de Mendoza, D. Isolation and characterization of Bacillus subtilis mutants blocked in the synthesis of pantothenic acid (1991), J. Bacteriol., 173, 4240-4242.
[Kim 2001] Kim, J.K.; Kim, K.D.; Lim, J.S.; Lee, H.G.; Kim, S.J.; Cho, S.H.; Jeong, W.H.; Choe, I.S.; Chung, T.W.; Paik, S.G.; Choe, Y.K. Cloning and characterization of the Mycobacterium bovis BCG panB gene encoding ketopantoate hydroxymethyltransferase (2001), J. Biochem. Mol. Biol., 34, 342-346.
[Jones 1993] Jones, C.E.; Brook, J.M.; Buck, D.; Abell, C.; Smith, A.G. Cloning and sequencing of the Escherichia coli panB gene, which encodes ketopantoate hydroxymethyltransferase, and overexpression of the enzyme (1993), J. Bacteriol., 175, 2125-2130.
[Kurtov 1999] Kurtov, D.; Kinghorn, J.R.; Unkles, S.E. The Aspergillus nidulans panB gene encodes ketopantoate hydroxymethyltransferase, required for biosynthesis of pantothenate and coenzyme A (1999), Mol. Gen. Genet., 262, 115-120.
[Sugantino 2003] Sugantino, M.; Zheng, R.; Yu, M.; Blanchard, J.S. Mycobacterium tuberculosis ketopantoate hydroxymethyltransferase: Tetrahydrofolate-independent hydroxymethyltransferase and enolization reactions with alpha-keto acids (2003), Biochemistry, 42, 191-199.
[Schmitzberger 2003] Schmitzberger, F.; Smith, A.G.; Abell, C.; Blundell, T.L. Comparative analysis of the Escherichia coli ketopantoate hydroxymethyltransferase crystal structure confirms that it is a member of the (betaalpha)8 phosphoenolpyruvate/pyruvate superfamily (2003), J. Bacteriol., 185, 4163-4171.
[von Delft 2003] von Delft, F.; Inoue, T.; Saldanha, S.A.; Ottenhof, H.H.; Schmitzberger, F.; Birch, L.M.; Dhanaraj, V.; Witty, M.; Smith, A.G.; Blundell, T.L.; Abell, C. Structure of E. coli ketopantoate hydroxymethyl transferase complexed with ketopantoate and Mg2+, solved by locating 160 selenomethionine sites (2003), Structure, 11, 985-996.
[Pearce 2006] Pearce, M.J.; Arora, P.; Festa, R.A.; Butler-Wu, S.M.; Gokhale, R.S.; Darwin, K.H. Identification of substrates of the Mycobacterium tuberculosis proteasome (2006), EMBO J., 25, 5423-5432.
[Villasenor 2011] Villasenor, T.; Brom, S.; Davalos, A.; Lozano, L.; Romero, D.; Los Santos, A.G. Housekeeping genes essential for pantothenate biosynthesis are plasmid-encoded in Rhizobium etli and Rhizobium leguminosarum (2011), BMC Microbiol., 11, 66.
[Thiaville 2016] Thiaville, J.J.; Frelin, O.; Garcia-Salinas, C.; Harrison, K.; Hasnain, G.; Horenstein, N.A.; Diaz de la Garza, R.I.; Henry, C.S.; Hanson, A.D.; de Crecy-Lagard, V. Experimental and metabolic modeling evidence for a folate-cleaving side-activity of ketopantoate hydroxymethyltransferase (PanB) (2016), Front. Microbiol., 7, 431 .